Senkirkine
KEGG compound C10396

Properties
  Formula: C19H27NO6
  Exact mass: 365.1838
  Mol weight: 365.42

Classification
  Phytochemical compounds > Alkaloids > Alkaloids derived from ornithine > Pyrrolizidine alkaloids
  Natural toxins > Phytotoxins > Alkaloids > Pyrrolizidine alkaloids

Cross-references
  CAS: 2318-18-5
  PubChem: 12582
  ChEBI: 9111
  KNApSAcK: C00002119
  J-GLOBAL: J15.026F
